Biosynthesis of medermycin in Streptomyces sp. AM-7161

Organism: Streptomyces sp. AM-7161 (NCBI taxon 221710)
Biosynthetic class: PKS
Locus: AB103463.1
Annotation: completeness unknown, quality questionable.

Compounds
- medermycin: C24H27NO7, 441.1788 Da; SMILES C[C@@H]1[C@H]([C@@H](CC(O1)C2=CC3=C(C=C2)C(=O)C4=C(C3=O)[C@H](O[C@H]5[C@@H]4OC(=O)C5)C)N(C)C)O; bioactivity: antibacterial, cytotoxic; database ids pubchem:3035536

Genes, in cluster order
- ORF_P (BAC79013.1): sulfate adenylyltransferase
- ORF_Q (BAC79014.1): adenylylsulfate kinase
- ORF_R (BAC79015.1): phosphoadenosine phosphosulfate reductase
- ORF_X (BAC79016.1): nitrite/sulphite reductase
- ORF_Y (BAC79017.1): acetyltransferase
- med-ORF30 (BAC79018.1): repressor-response regulator. predicted role: regulatory
- med-ORF26 (BAC79019.1): putative disulphide-forming protein
- med-ORF25 (BAC79020.1): transmembrane transport protein. predicted role: transport
- med-ORF29 (BAC79021.1): enoyl reductase. predicted role: biosynthetic, additional; domain order PKS_ER
- med-ORF28 (BAC79022.1): Tet-R family transcriptional regulator. predicted role: regulatory
- med-ORF27 (BAC79023.1): unknown
- med-ORF23 (BAC79024.1): acyl carrier protein (ACP). predicted role: biosynthetic, additional; domain order ACP
- med-ORF24 (BAC79025.1): phosphopantetheinyl transferase. predicted role: biosynthetic, additional
- med-ORF22 (BAC79026.1): decarboxylase. predicted role: biosynthetic, additional
- med-ORF19 (BAC79027.1): first ring aromatase (ARO). predicted role: biosynthetic, additional; domain order Polyketide_cyc2 - Polyketide_cyc2
- med-ORF20 (BAC79028.1): NDP-deoxyhexose 3-aminotransferase. predicted role: biosynthetic, additional; domains DegT_DnrJ_EryC1
- med-ORF18 (BAC79029.1): NDP-1-glucose synthase. predicted role: biosynthetic, additional; domains NTP_transf_3
- med-ORF17 (BAC79030.1): NDP-glucose-4,6-dehydratase. predicted role: biosynthetic, additional; domain order NAD_binding_4
- med-ORF16 (BAC79031.1): NDP-deoxyglucose-2,3-dehydratase
- med-ORF15 (BAC79032.1): N-methyl transferase. predicted role: biosynthetic, additional
- med-ORF14 (BAC79033.1): NDP-4-keto-6-deoxyhexose reductase. predicted role: biosynthetic, additional; domains RmlD_sub_bind
- med-ORF21 (BAC79034.1): putative carbohydrate kinase. predicted role: biosynthetic, additional
- med-ORF13 (BAC79035.1): NADH:FMN oxidoreductase. predicted role: biosynthetic, additional
- med-ORF12 (BAC79036.1): stereospecific keto reductase. predicted role: biosynthetic, additional
- med-ORF11 (BAC79037.1): pathway-specific transcriptional activator (SARP). predicted role: regulatory
- med-ORF10 (BAC79038.1): unknown (ActVI-A homologue)
- med-ORF9 (BAC79039.1): enoyl reductase. predicted role: biosynthetic, additional; domain order PKS_ER
- med-ORF8 (BAC79040.1): C-glycosyl transferase. predicted role: biosynthetic, additional; domains MGT
- med-ORF5 (BAC79041.1): pyran ring cyclase/possible exporter (ActVI-3 homologue)
- med-ORF6 (BAC79042.1): keto reductase (KR). predicted role: biosynthetic, additional; domain order PKS_KR
- med-ORF7 (BAC79043.1): oxygenase/hydroxylase. predicted role: biosynthetic, additional
- med-ORF1 (BAC79044.1): ketosynthase (KS) alpha subunit. predicted role: biosynthetic; domain order PKS_KS(Iterative-KS)
- med-ORF2 (BAC79045.1): ketosynthase (KS) beta subunit. predicted role: biosynthetic; domain order PKS_KS(Iterative-KS)
- med-ORF3 (BAC79046.1): second ring cyclase (CYC). predicted role: resistance
- med-ORF4 (BAC79047.1): putative secreted chitosanase
- ORF_Z (BAC79048.1): putative regulatory protein

References: PMID 12855716